1-Naphthalenemethanol (cpd09792) in ModelSEED biochemistry

formula C11H10O, charge 0, mass 158.0; SMILES OCc1cccc2ccccc12; InChIKey PBLNHHSDYFYZNC-UHFFFAOYSA-N

Synonyms: (1-naphthyl)methanol; 1-Hydroxymethylnaphthalene; 1-naphthylmethnol; naphthalene-1-methanol

KEGG C14089; MetaCyc CPD-22757

Formed in:
- NADH + O2 + H+ + 1-Methylnaphthalene => H2O + NAD + 1-Naphthalenemethanol (rxn04725, EC 1.14.13.-)
Consumed in:
- NAD + 1-Naphthalenemethanol <=> NADH + H+ + 1-Naphthaldehyde (rxn04726, EC 1.1.1.1)
- H2O + NAD + 1-Naphthalenemethanol => NADH + O2 + ADP + 1-Methylnaphthalene (rxn31718, EC 1.14.13.-)